Target: IGF2-AS
Organism: Homo sapiens
Identifier: Q6U949
Protein name: Putative insulin-like growth factor 2 antisense gene protein

Regulation collected from pathway and interaction resources:
- POU5F1 (POU domain, class 5, transcription factor 1) induces transcription of IGF2-AS [Pavlidis2021; PMID 28615056]